Regulon: Rex regulon
Species: Bacillus clausii KSM-K16
Database: RegPrecise 3
Biological process: Energy metabolism
Effector: NADH
Regulator family: Rex
Regulator locus tag: ABC0873
Regulog: Rex - Bacillales
Regulator type: Transcription factor
Regulation mode: repressor
Size: 3 genes in 3 operons
Method: comparative genomics reconstruction; positions are relative to the first gene's start codon

Regulated operons:
Operon ndh2
  Site: AAAGTGAAATGAATCACAAA at -55 (score 4.8)
  ndh2 (ABC2924): NADH dehydrogenase (EC 1.6.99.3)
Operon ldh
  Sites: TTTGTGAAATAATGCACAAT at -68 (score 6.4); AATGTGAATAATTTCACAAA at -45 (score 5.9)
  ldh (ABC2872): L-lactate dehydrogenase (EC 1.1.1.27)
Operon noxE
  Sites: TTTGCTCACCAGTTCACAAT at -114 (score 5); TTTGCTCAATGGTTCACAAA at -72 (score 5.2); CTTGTGAAATTACTCACATT at -41 (score 4.8)
  noxE (ABC1842): NADH oxidase (EC 1.6.99.3)
